A KEGG ortholog group

## Reactions catalysed
(S)-Dihydroorotate + H2O <=> N-Carbamoyl-L-aspartate (R01993)

## Pathways
Pyrimidine metabolism (map00240)
Metabolic pathways (map01100)
Biosynthesis of cofactors (map01240)

## Modules
De novo pyrimidine biosynthesis, glutamine (+ PRPP) => UMP (M00051)

## Functional classification
Enzymes > 3. Hydrolases > 3.5  Acting on carbon-nitrogen bonds, other than peptide bonds > 3.5.2  In cyclic amides > 3.5.2.3  this ortholog

Name of this ortholog: dihydroorotase
KEGG ortholog K01465
Symbol: URA4, pyrC
EC: 3.5.2.3

## Genes in model organisms
Saccharomyces cerevisiae (budding yeast): URA4
Arabidopsis thaliana (thale cress): PYR4
Escherichia coli K-12 MG1655: pyrC
Bacillus subtilis subsp. subtilis 168: pyrC
Schizosaccharomyces pombe (fission yeast): ura2
Oryza sativa japonica (Japanese rice): DHOase
Mycobacterium tuberculosis H37Rv: pyrC
Pseudomonas aeruginosa PAO1: PA0401, pyrC, pyrQ
Synechocystis sp. PCC 6803: pyrC

## Cross-references
COG: COG0044 COG0418
GO: 0004151

## References
Wilson HR et al. Nucleotide sequence and expression of the pyrC gene of Escherichia coli K-12. J Bacteriol 169:3051-8 (1987) PMID:2885307
